Nab2: innate immunity interactions
Curated in InnateDB. Organism: Mus musculus.

Nab2 interacts with Alas1 (physical association; Alas1 dna). chromatin immunoprecipitation assay, hepatoma cell line, PMID 21044876